Chlorpyrifos (part 4 of 4)
Mus musculus, Comparative Toxicogenomics Database, MeSH D004390

- proanthocyanidin inhibits the reaction [Chlorpyrifos results in decreased cellular metabolic process], in Spleen, Cells, Cultured (PMID 32120800)
- Quercetin inhibits the reaction [Chlorpyrifos results in decreased cellular metabolic process], in Spleen, Cells, Cultured (PMID 32120800)
- taxifolin inhibits the reaction [Chlorpyrifos results in decreased cellular metabolic process], in Microglia, Cell Line, Transformed (PMID 31152760)
- [Chlorpyrifos co-treated with DEET co-treated with Pyridostigmine Bromide] results in decreased cellular respiration, in Neurons, Cell Line, Tumor, Mitochondria (PMID 34528356)
- [2-chloro-N-(4-chlorobiphenyl-2-yl)nicotinamide co-treated with Captan co-treated with Chlorpyrifos co-treated with thiacloprid co-treated with Thiophanate co-treated with Ziram] affects cholesterol metabolic process, in Plasma (PMID 32745781)
- [[2-chloro-N-(4-chlorobiphenyl-2-yl)nicotinamide co-treated with Captan co-treated with Chlorpyrifos co-treated with thiacloprid co-treated with Thiophanate co-treated with Ziram] affects cholesterol metabolic process] which results in increased abundance of Cholesterol, in Plasma (PMID 32745781)
- [Dietary Fats co-treated with 2-chloro-N-(4-chlorobiphenyl-2-yl)nicotinamide co-treated with Captan co-treated with Chlorpyrifos co-treated with thiacloprid co-treated with Thiophanate co-treated with Ziram] affects cholesterol metabolic process, in Plasma (PMID 32745781)
- [[Dietary Fats co-treated with 2-chloro-N-(4-chlorobiphenyl-2-yl)nicotinamide co-treated with Captan co-treated with Chlorpyrifos co-treated with thiacloprid co-treated with Thiophanate co-treated with Ziram] affects cholesterol metabolic process] which results in increased abundance of Cholesterol, in Plasma (PMID 32745781)
- [[Dietary Fats co-treated with 2-chloro-N-(4-chlorobiphenyl-2-yl)nicotinamide co-treated with Captan co-treated with Chlorpyrifos co-treated with thiacloprid co-treated with Thiophanate co-treated with Ziram] affects cholesterol metabolic process] which results in increased abundance of Cholesterol, LDL, in Plasma (PMID 32745781)
- Chlorpyrifos results in decreased cholinesterase activity, in Plasma (PMID 30656380, 35225412)
- [Chlorpyrifos results in increased negative regulation of hydrolase activity] which results in decreased cholinesterase activity, in Plasma (PMID 29097212)
- Chlorpyrifos results in decreased creatinine metabolic process, in Serum (PMID 32715474)
- [Chlorpyrifos results in decreased creatinine metabolic process] which results in increased abundance of Creatinine, in Serum (PMID 32715474)
- Chlorpyrifos results in increased cysteine-type endopeptidase activity involved in apoptotic process, in Neurons, Cell Line, Tumor (PMID 36252918)
- [Chlorpyrifos co-treated with lipopolysaccharide, Escherichia coli O111 B4] affects dendritic cell homeostasis, in Lung (PMID 33900070)
- Chlorpyrifos results in increased detection of oxidative stress, in Brain (PMID 36811218)
- Chlorpyrifos results in increased detection of oxidative stress, in Microglia, Cell Line, Transformed (PMID 33839396)
- [Chlorpyrifos results in increased detection of oxidative stress] which results in increased abundance of Malondialdehyde, in Microglia, Cell Line, Transformed (PMID 33839396)
- [Chlorpyrifos results in increased detection of oxidative stress] which results in increased abundance of Nitric Oxide, in Microglia, Cell Line, Transformed (PMID 33839396)
- [Chlorpyrifos results in increased detection of oxidative stress] which results in increased abundance of Superoxides, in Microglia, Cell Line, Transformed (PMID 33839396)
- [Chlorpyrifos results in increased detection of oxidative stress] which results in increased abundance of Thiobarbituric Acid Reactive Substances, in Microglia, Cell Line, Transformed (PMID 33839396)
- ginsenoside Rg1 inhibits the reaction [Chlorpyrifos results in increased detection of oxidative stress], in Brain (PMID 36811218)
- Chlorpyrifos results in increased DNA catabolic process, endonucleolytic, in Microglia, Cell Line, Transformed (PMID 33839396)
- [Chlorpyrifos co-treated with Ethylenethiourea] results in decreased erythrocyte maturation, in Bone Marrow (PMID 27905518)
- Chlorpyrifos affects estrogen metabolic process, in Serum (PMID 32440878, 36769379)
- [Chlorpyrifos affects estrogen metabolic process] which results in decreased abundance of Estradiol, in Serum (PMID 32440878)
- [Chlorpyrifos affects estrogen metabolic process] which results in increased abundance of Estradiol, in Serum (PMID 36769379)
- Chlorpyrifos affects ethanolamine metabolic process, in Spleen (PMID 36858108)
- [Chlorpyrifos affects ethanolamine metabolic process] which results in decreased abundance of palmidrol, in Spleen (PMID 36858108)
- Chlorpyrifos results in increased exploration behavior (PMID 31472362)
- Chlorpyrifos inhibits the reaction [[Dexamethasone co-treated with 1-Methyl-3-isobutylxanthine co-treated with INS1 protein] results in increased fat cell differentiation], in Embryo, Mammalian, Cell Line, Tumor (PMID 28291828)
- Chlorpyrifos promotes the reaction [[Dexamethasone co-treated with 1-Methyl-3-isobutylxanthine co-treated with INS1 protein] results in increased fat cell differentiation], in 3T3-L1 Cells (PMID 32017950)
- Chlorpyrifos promotes the reaction [Tretinoin results in increased fat cell differentiation], in Embryo, Mammalian, Cell Line, Tumor (PMID 28291828)
- Lithium Chloride inhibits the reaction [Chlorpyrifos promotes the reaction [Tretinoin results in increased fat cell differentiation]], in Embryo, Mammalian, Cell Line, Tumor (PMID 28291828)
- [Dietary Fats results in increased susceptibility to Chlorpyrifos] which results in decreased fatty acid derivative metabolic process, in Liver (PMID 29097212)
- [[Dietary Fats results in increased susceptibility to Chlorpyrifos] which results in decreased fatty acid derivative metabolic process] which results in decreased hydrolysis of anandamide, in Liver (PMID 29097212)
- [2-chloro-N-(4-chlorobiphenyl-2-yl)nicotinamide co-treated with Captan co-treated with Chlorpyrifos co-treated with thiacloprid co-treated with Thiophanate co-treated with Ziram] affects fatty acid metabolic process, in Feces (PMID 32745781)
- [[2-chloro-N-(4-chlorobiphenyl-2-yl)nicotinamide co-treated with Captan co-treated with Chlorpyrifos co-treated with thiacloprid co-treated with Thiophanate co-treated with Ziram] affects fatty acid metabolic process] which affects the abundance of Fatty Acids, in Feces (PMID 32745781)
- Chlorpyrifos promotes the reaction [Dextran Sulfate affects feeding behavior] (PMID 31226429)
- Chlorpyrifos results in increased feeding behavior (PMID 31472362)
- [Chlorpyrifos results in increased regulation of cell cycle] which results in decreased G1 phase, in Sertoli Cells, Cell Line (PMID 30378422)
- [Chlorpyrifos results in increased regulation of cell cycle] which results in decreased G1 phase, in Leydig Cells, Cell Line (PMID 30378422)
- [Chlorpyrifos results in increased regulation of cell cycle] which results in increased G1 phase, in Spermatogonia, Cell Line (PMID 30378422)
- [Chlorpyrifos affects mitotic cell cycle process] which results in increased G2/M transition of mitotic cell cycle, in Microglia, Cell Line, Transformed (PMID 33839396)
- [Chlorpyrifos results in increased regulation of cell cycle] which results in decreased G2 phase, in Spermatogonia, Cell Line (PMID 30378422)
- [Chlorpyrifos results in increased regulation of cell cycle] which results in decreased G2 phase, in Sertoli Cells, Cell Line (PMID 30378422)
- [Dietary Fats results in increased susceptibility to Chlorpyrifos] which results in decreased glucose homeostasis, in Serum (PMID 29097212)
- [[Dietary Fats results in increased susceptibility to Chlorpyrifos] which results in decreased glucose homeostasis] which results in decreased abundance of Blood Glucose, in Serum (PMID 29097212)
- [2-chloro-N-(4-chlorobiphenyl-2-yl)nicotinamide co-treated with Captan co-treated with Chlorpyrifos co-treated with thiacloprid co-treated with Thiophanate co-treated with Ziram] affects glucose metabolic process, in Feces (PMID 32745781)
- [[2-chloro-N-(4-chlorobiphenyl-2-yl)nicotinamide co-treated with Captan co-treated with Chlorpyrifos co-treated with thiacloprid co-treated with Thiophanate co-treated with Ziram] affects glucose metabolic process] which results in increased abundance of Glucose, in Feces (PMID 32745781)
- Chlorpyrifos results in increased glutamate biosynthetic process, in Neurons, Cell Line, Tumor (PMID 29665406)
- Chlorpyrifos affects glutathione metabolic process, in Brain (PMID 36811218)
- Chlorpyrifos results in increased glutathione metabolic process, in Hippocampus, Cell Line (PMID 32651842)
- [Chlorpyrifos results in increased glutathione metabolic process] which results in decreased abundance of Glutathione, in Hippocampus, Cell Line (PMID 32651842)
- ginsenoside Rg1 inhibits the reaction [[Chlorpyrifos affects glutathione metabolic process] which results in decreased abundance of Glutathione], in Brain (PMID 36811218)
- Chlorpyrifos results in decreased glutathione peroxidase activity, in B-Lymphocytes (PMID 32120800)
- Chlorpyrifos results in increased glutathione peroxidase activity, in Fetus, Brain (PMID 32602772)
- Plant Extracts inhibits the reaction [Chlorpyrifos results in decreased glutathione peroxidase activity], in B-Lymphocytes (PMID 32120800)
- Polyphenols inhibits the reaction [Chlorpyrifos results in decreased glutathione peroxidase activity], in B-Lymphocytes (PMID 32120800)
- Chlorpyrifos results in decreased granulosa cell proliferation, in Granulosa Cells (PMID 36769379)
- [cypermethrin co-treated with Chlorpyrifos co-treated with profenofos] results in decreased hematopoietic stem cell proliferation, in Bone Marrow Cells (PMID 21987380)
- [Chlorpyrifos co-treated with Ethylenethiourea] results in decreased hemoglobin biosynthetic process, in Blood (PMID 27905518)
- Chlorpyrifos results in decreased hemoglobin biosynthetic process, in Blood (PMID 27905518)
- Acetylcysteine inhibits the reaction [Chlorpyrifos results in increased hydrogen peroxide biosynthetic process], in Brain, Cell Line, Transformed (PMID 27163631)
- Chlorpyrifos results in increased hydrogen peroxide biosynthetic process, in Brain, Cell Line, Transformed (PMID 27163631)
- CHRNA7 protein affects the reaction [Chlorpyrifos results in increased hydrogen peroxide biosynthetic process], in Brain, Cell Line, Transformed (PMID 27163631)
- Chlorpyrifos promotes the reaction [Dextran Sulfate results in increased inflammatory response], in Colon (PMID 31807802)
- Chlorpyrifos promotes the reaction [Streptozocin results in increased L-aspartate:2-oxoglutarate aminotransferase activity], in Plasma (PMID 33524429)
- Chlorpyrifos results in increased L-aspartate:2-oxoglutarate aminotransferase activity, in Serum (PMID 32955216)
- Acetylcysteine inhibits the reaction [Chlorpyrifos results in increased lipid catabolic process], in Brain, Cell Line, Transformed (PMID 27163631)
- Chlorpyrifos affects lipid catabolic process, in Liver (PMID 32955216)
- Chlorpyrifos affects lipid catabolic process, in B-Lymphocytes (PMID 32120800)
- [Chlorpyrifos affects lipid catabolic process] which results in increased abundance of Malondialdehyde, in Liver (PMID 32955216)
- [Chlorpyrifos affects lipid catabolic process] which results in increased abundance of Malondialdehyde, in B-Lymphocytes (PMID 32120800)
- [Chlorpyrifos co-treated with Dextran Sulfate] results in increased lipid catabolic process, in Colon (PMID 31226429)
- Chlorpyrifos results in increased lipid catabolic process, in Brain, Cell Line, Transformed (PMID 27163631)
- CHRNA7 protein affects the reaction [Chlorpyrifos results in increased lipid catabolic process], in Brain, Cell Line, Transformed (PMID 27163631)
- Hydrogen inhibits the reaction [[Chlorpyrifos affects lipid catabolic process] which results in increased abundance of Malondialdehyde], in Liver (PMID 32955216)
- Plant Extracts inhibits the reaction [[Chlorpyrifos affects lipid catabolic process] which results in increased abundance of Malondialdehyde], in B-Lymphocytes (PMID 32120800)
- Polyphenols inhibits the reaction [[Chlorpyrifos affects lipid catabolic process] which results in increased abundance of Malondialdehyde], in B-Lymphocytes (PMID 32120800)
- Chlorpyrifos promotes the reaction [[Dexamethasone co-treated with 1-Methyl-3-isobutylxanthine co-treated with INS1 protein] results in increased lipid droplet formation], in 3T3-L1 Cells (PMID 32017950)
- Chlorpyrifos inhibits the reaction [[Dexamethasone co-treated with 1-Methyl-3-isobutylxanthine co-treated with INS1 protein] results in increased lipid storage], in Embryo, Mammalian, Cell Line, Tumor (PMID 28291828)
- Chlorpyrifos promotes the reaction [Tretinoin results in increased lipid storage], in Embryo, Mammalian, Cell Line, Tumor (PMID 28291828)
- Lithium Chloride inhibits the reaction [Chlorpyrifos promotes the reaction [Tretinoin results in increased lipid storage]], in Embryo, Mammalian, Cell Line, Tumor (PMID 28291828)
- [Ziram co-treated with Thiophanate co-treated with Captan co-treated with Chlorpyrifos co-treated with 2-chloro-N-(4-chlorobiphenyl-2-yl)nicotinamide co-treated with thiacloprid] results in decreased locomotion involved in locomotory behavior (PMID 32736067)
- Chlorpyrifos affects male gonad development, in Testis (PMID 30378422)
- Chlorpyrifos results in increased membrane lipid catabolic process, in Liver (PMID 36152060)
- Ginsenosides inhibits the reaction [Chlorpyrifos results in increased membrane lipid catabolic process], in Liver (PMID 36152060)
- Chlorpyrifos affects memory, in Brain (PMID 36811218)
- ginsenoside Rg1 inhibits the reaction [Chlorpyrifos affects memory], in Brain (PMID 36811218)
- [Chlorpyrifos results in decreased regulation of metanephros development] which results in decreased mesenchymal stem cell maintenance involved in metanephric nephron morphogenesis, in Embryonic Structures, Nephrons, Mesenchymal Stem Cells (PMID 32715474)
- Chlorpyrifos results in increased microglial cell activation, in Microglia, Cell Line, Transformed (PMID 33839396)
- Chlorpyrifos results in decreased mitochondrion organization, in Hepatocytes (PMID 32955216)
- Hydrogen inhibits the reaction [Chlorpyrifos results in decreased mitochondrion organization], in Hepatocytes (PMID 32955216)
- Chlorpyrifos affects mitotic cell cycle process, in Microglia, Cell Line, Transformed (PMID 33839396)
- [Chlorpyrifos affects mitotic cell cycle process] which results in increased mitotic S phase, in Microglia, Cell Line, Transformed (PMID 33839396)
- [Chlorpyrifos co-treated with Dextran Sulfate] affects monocyte homeostasis, in Blood (PMID 31226429)
- Chlorpyrifos promotes the reaction [Streptozocin affects monocyte homeostasis], in Blood (PMID 33524429)
- ACHE protein affects the reaction [Chlorpyrifos results in increased necrotic cell death], in Brain, Cell Line, Transformed (PMID 27737797)
- Chlorpyrifos results in increased necrotic cell death, in Brain, Cell Line, Transformed (PMID 27737797)
- Acetylcysteine inhibits the reaction [Chlorpyrifos results in increased negative regulation of cell population proliferation], in Hippocampus, Cell Line (PMID 32651842)
- Chlorpyrifos results in increased negative regulation of cell population proliferation, in Hippocampus, Cell Line (PMID 32651842)
- Chlorpyrifos results in increased negative regulation of hydrolase activity, in Liver (PMID 29097212)
- Chlorpyrifos results in increased negative regulation of hydrolase activity, in Plasma (PMID 29097212)
- Dietary Fats promotes the reaction [Chlorpyrifos results in increased negative regulation of hydrolase activity], in Liver (PMID 29097212)
- [cypermethrin co-treated with Chlorpyrifos co-treated with profenofos] results in decreased negative regulation of mitotic cell cycle, in Bone Marrow Cells (PMID 21987380)
- Chlorpyrifos results in increased neuron intrinsic apoptotic signaling pathway in response to endoplasmic reticulum stress, in Brain, Neurons, Cells, Cultured (PMID 34289071)
- Chlorpyrifos promotes the reaction [Dextran Sulfate affects neutrophil homeostasis], in Blood (PMID 31226429, 31807802)
- [Streptozocin co-treated with Chlorpyrifos] affects neutrophil homeostasis, in Blood (PMID 33524429)
- Chlorpyrifos promotes the reaction [Streptozocin results in increased neutrophil migration], in Liver (PMID 33524429)
- BBC3 gene mutant form promotes the reaction [Chlorpyrifos results in increased positive regulation of autophagy], in Brain, Neurons, Cells, Cultured (PMID 34289071)
- Chlorpyrifos results in increased positive regulation of autophagy in response to ER overload, in Brain, Neurons, Cells, Cultured (PMID 34289071)
- Chlorpyrifos results in increased positive regulation of blood-brain barrier permeability, in Brain (PMID 37263558)
- BBC3 gene mutant form inhibits the reaction [Chlorpyrifos results in increased positive regulation of neuron apoptotic process], in Brain, Neurons, Cells, Cultured (PMID 34289071)
- Chlorpyrifos results in increased positive regulation of neuron apoptotic process, in Brain, Neurons, Cells, Cultured (PMID 34289071)
- Chlorpyrifos affects progesterone metabolic process, in Serum (PMID 32440878)
- [Chlorpyrifos affects progesterone metabolic process] which results in decreased abundance of Progesterone, in Serum (PMID 32440878)
- [Chlorpyrifos results in decreased regulation of metanephros development] which results in increased proximal convoluted tubule development, in Embryonic Structures, Kidney Tubules, Proximal (PMID 32715474)
- Chlorpyrifos results in increased reactive oxygen species biosynthetic process, in Microglia, Cell Line, Transformed (PMID 31152760)
- taxifolin inhibits the reaction [Chlorpyrifos results in increased reactive oxygen species biosynthetic process], in Microglia, Cell Line, Transformed (PMID 31152760)
- Acetylcysteine inhibits the reaction [[Chlorpyrifos affects reactive oxygen species metabolic process] which results in increased abundance of Reactive Oxygen Species], in Neurons, Cell Line, Tumor, Intracellular Space (PMID 36252918)
- Chlorpyrifos affects reactive oxygen species metabolic process, in Epididymis, Spermatozoa (PMID 32798940)
- Chlorpyrifos affects reactive oxygen species metabolic process, in Sertoli Cells, Cell Line (PMID 30378422)
- Chlorpyrifos affects reactive oxygen species metabolic process, in B-Lymphocytes (PMID 32120800)
- Chlorpyrifos affects reactive oxygen species metabolic process, in Neurons, Cell Line, Tumor, Intracellular Space (PMID 36252918)
- Chlorpyrifos affects reactive oxygen species metabolic process, in Brain (PMID 36811218)
- [Chlorpyrifos affects reactive oxygen species metabolic process] which results in increased abundance of Hydroxyl Radical, in B-Lymphocytes (PMID 32120800)
- [Chlorpyrifos affects reactive oxygen species metabolic process] which results in increased abundance of Reactive Oxygen Species, in Epididymis, Spermatozoa (PMID 32798940)
- [Chlorpyrifos affects reactive oxygen species metabolic process] which results in increased abundance of Reactive Oxygen Species, in Sertoli Cells, Cell Line (PMID 30378422)
- [Chlorpyrifos affects reactive oxygen species metabolic process] which results in increased abundance of Reactive Oxygen Species, in Neurons, Cell Line, Tumor, Intracellular Space (PMID 36252918)
- [Chlorpyrifos affects reactive oxygen species metabolic process] which results in increased abundance of Reactive Oxygen Species, in Brain (PMID 36811218)
- ginsenoside Rg1 inhibits the reaction [[Chlorpyrifos affects reactive oxygen species metabolic process] which results in increased abundance of Reactive Oxygen Species], in Brain (PMID 36811218)
- Plant Extracts inhibits the reaction [[Chlorpyrifos affects reactive oxygen species metabolic process] which results in increased abundance of Hydroxyl Radical], in B-Lymphocytes (PMID 32120800)
- Polyphenols inhibits the reaction [[Chlorpyrifos affects reactive oxygen species metabolic process] which results in increased abundance of Hydroxyl Radical], in B-Lymphocytes (PMID 32120800)
- [PON1 protein affects the susceptibility to Chlorpyrifos] which affects reflex (PMID 32976529)
- Chlorpyrifos results in increased regulation of cell cycle, in Spermatogonia, Cell Line (PMID 30378422)
- Chlorpyrifos results in increased regulation of cell cycle, in Sertoli Cells, Cell Line (PMID 30378422)
- Chlorpyrifos results in increased regulation of cell cycle, in Leydig Cells, Cell Line (PMID 30378422)
- [Chlorpyrifos results in increased regulation of cell cycle] which results in decreased S phase, in Spermatogonia, Cell Line (PMID 30378422)
- [Chlorpyrifos results in increased regulation of cell cycle] which results in increased S phase, in Sertoli Cells, Cell Line (PMID 30378422)
- [Chlorpyrifos results in increased regulation of cell cycle] which results in increased S phase, in Leydig Cells, Cell Line (PMID 30378422)
- Chlorpyrifos results in decreased regulation of metanephros development, in Embryonic Structures, Kidney (PMID 32715474)
- Chlorpyrifos affects regulation of mitochondrial membrane potential, in Epididymis, Spermatozoa (PMID 32798940)
- Chlorpyrifos affects short-chain fatty acid metabolic process, in Brain (PMID 31622728)
- [Chlorpyrifos affects short-chain fatty acid metabolic process] which results in increased abundance of isocaproic acid, in Brain (PMID 31622728)
- [Chlorpyrifos affects short-chain fatty acid metabolic process] which results in increased abundance of isovaleric acid, in Brain (PMID 31622728)
- Chlorpyrifos affects social behavior (PMID 30823929, 36113784, 36796608)
- Chlorpyrifos results in increased social behavior (PMID 31472362)
- [PON1 protein affects the susceptibility to Chlorpyrifos] which affects social behavior (PMID 32976529)
- [Ziram co-treated with Thiophanate co-treated with Captan co-treated with Chlorpyrifos co-treated with 2-chloro-N-(4-chlorobiphenyl-2-yl)nicotinamide co-treated with thiacloprid] affects social behavior (PMID 32736067)
- Chlorpyrifos results in decreased sperm motility, in Epididymis, Spermatozoa (PMID 32798940)
- [cypermethrin co-treated with Chlorpyrifos co-treated with profenofos] results in increased stress-induced premature senescence, in Bone Marrow Cells (PMID 21987380)
- [2-chloro-N-(4-chlorobiphenyl-2-yl)nicotinamide co-treated with Captan co-treated with Chlorpyrifos co-treated with thiacloprid co-treated with Thiophanate co-treated with Ziram] affects succinate metabolic process, in Feces (PMID 32745781)
- [[2-chloro-N-(4-chlorobiphenyl-2-yl)nicotinamide co-treated with Captan co-treated with Chlorpyrifos co-treated with thiacloprid co-treated with Thiophanate co-treated with Ziram] affects succinate metabolic process] which results in decreased abundance of Succinic Acid, in Feces (PMID 32745781)
- Chlorpyrifos results in increased superoxide anion generation, in Microglia, Cell Line, Transformed (PMID 33839396)
- [Chlorpyrifos results in increased superoxide anion generation] which results in increased abundance of Superoxides, in Microglia, Cell Line, Transformed (PMID 33839396)
- Chlorpyrifos results in decreased superoxide dismutase activity, in Liver (PMID 32955216)
- Chlorpyrifos results in decreased superoxide dismutase activity, in B-Lymphocytes (PMID 32120800)
- Chlorpyrifos results in increased superoxide dismutase activity, in Fetus, Brain (PMID 32602772)
- Hydrogen inhibits the reaction [Chlorpyrifos results in decreased superoxide dismutase activity], in Liver (PMID 32955216)
- Plant Extracts inhibits the reaction [Chlorpyrifos results in decreased superoxide dismutase activity], in B-Lymphocytes (PMID 32120800)
- Polyphenols inhibits the reaction [Chlorpyrifos results in decreased superoxide dismutase activity], in B-Lymphocytes (PMID 32120800)
- Chlorpyrifos promotes the reaction [Streptozocin results in increased T cell activation involved in immune response], in Liver (PMID 33524429)
- Chlorpyrifos affects the reaction [Streptozocin affects T cell homeostasis], in Liver (PMID 33524429)
- [Chlorpyrifos co-treated with Dextran Sulfate] affects T cell homeostasis, in Blood (PMID 31807802)
- [Chlorpyrifos co-treated with Dextran Sulfate] affects T cell homeostasis, in Spleen (PMID 31807802)
- Chlorpyrifos promotes the reaction [Streptozocin affects T cell homeostasis], in Blood (PMID 33524429)
- Chlorpyrifos affects thyroid hormone metabolic process, in Testis (PMID 34571837)
- [Chlorpyrifos affects thyroid hormone metabolic process] which results in decreased abundance of Thyroxine, in Testis (PMID 34571837)
- Chlorpyrifos affects tight junction organization, in Brain (PMID 37263558)
- VEGFA promotes the reaction [Chlorpyrifos affects tight junction organization], in Brain (PMID 37263558)
- Chlorpyrifos results in decreased triglyceride homeostasis, in Serum (PMID 29097212)
- [Chlorpyrifos results in decreased triglyceride homeostasis] which results in increased abundance of Triglycerides, in Serum (PMID 29097212)
- Chlorpyrifos results in decreased urate metabolic process, in Serum (PMID 32715474)
- [Chlorpyrifos results in decreased urate metabolic process] which results in increased abundance of Urea, in Serum (PMID 32715474)
- [2-chloro-N-(4-chlorobiphenyl-2-yl)nicotinamide co-treated with Captan co-treated with Chlorpyrifos co-treated with thiacloprid co-treated with Thiophanate co-treated with Ziram] affects urea metabolic process, in Urine (PMID 32745781)
- [[2-chloro-N-(4-chlorobiphenyl-2-yl)nicotinamide co-treated with Captan co-treated with Chlorpyrifos co-treated with thiacloprid co-treated with Thiophanate co-treated with Ziram] affects urea metabolic process] which affects the abundance of Urea, in Urine (PMID 32745781)
- [Dietary Fats co-treated with 2-chloro-N-(4-chlorobiphenyl-2-yl)nicotinamide co-treated with Captan co-treated with Chlorpyrifos co-treated with thiacloprid co-treated with Thiophanate co-treated with Ziram] results in increased white fat cell differentiation, in Epididymis (PMID 32745781)
- [Dietary Fats co-treated with 2-chloro-N-(4-chlorobiphenyl-2-yl)nicotinamide co-treated with Captan co-treated with Chlorpyrifos co-treated with thiacloprid co-treated with Thiophanate co-treated with Ziram] results in increased white fat cell differentiation, in Subcutaneous Fat (PMID 32745781)
